Profilin can be phosphorylated at S137 by Rho associated kinase (ROCK) downstream of vascular endothelial growth factor (VEGF) signalling, reducing actin polymerisation rates
Profilin: many facets of a small protein. Rhonda J Davey, et al. Biophys Rev. 2020 Aug;12(4):827-849. PMC7429631, F2

Profilin can be phosphorylated at S137 by Rho associated kinase (ROCK) downstream of vascular endothelial growth factor (VEGF) signalling, reducing actin polymerisation rates. The phosphorylation of profilin at S137 prevents the binding of proteins through proline repeat domains (PRD). Many of these proteins regulate actin polymerisation resulting in decreased actin polymerisation, cell survival and proliferation. The protein phosphatase 1 (PP1) enzyme regulates the balance between phosphorylated and de-phosphorylated profilin. ROCK may also have a role in regulating the interaction between profilin and the formin mDia VEGFR and the downstream kinase Src directly phosphorylate profilin at Y129, with opposite effect to the Rho/ROCK pathway. Y129 phosphorylated profilin has a higher affinity for actin, and accelerates actin polymerisation rates, leading to angiogenesis and vascular hypertrophy

Automatic matches of the figure's words to Homo sapiens gene names (unchecked): SRC, RHO, PRD
